A compound

Properties
- Formula: C47H75NO17
- Exact mass: 925.5035
- Mol weight: 926.09
- Sequence: 0 Mak  1 Mtk  2 Mtd  3 Mad  4 Mae  5 Mad  6 Mad  7 Mad  8 Mad 9 Mak  10 Mak  11 Mtk  12 Man  13 Mak  14 Mae  15 Mak  16 Mak 17 Mak  18 Man
- Type: PK
- Organism: Streptomyces noursei
- Gene: 0 nysA [UP:Q9L4W5]; 1-2 nysB [UP:Q9L4W4]; 3-8 nysC [UP:Q9L4W3]; 9-14 nysI [UP:Q9L4W3]; 15-17 nysJ [UP:Q9L4X2]; 18 nysK [UP:Q9L4X1]

Classification
- Lipids > PK  Polyketides > PK06 Polyenes

The compound described above: Nystatin
KEGG compound C06572

Comment
- Same as: D00202

Cross-references
- CAS: 1400-61-9
- PubChem: 8801
- LIPIDMAPS: LMPK06000001
- NIKKAJI: J9.846I
